Type: small molecule
Organism: Homo sapiens

Curated causal relations that act on it:
MAP1LC3A (Microtubule-associated protein 1 light chain 3 alpha) up-regulates [this small molecule] by binding.
  Evidence (PMID 22170151; Homo sapiens): Lc3-i is activated by the same atg7 involved in atg12 conjugation, transferred to atg3, a second e2-like enzyme, and finally conjugated to pe

Regulated entity: O-phosphoethanolamine
Identifier: CHEBI:17553